Pathway figure: Role metformin in AD: Metformin by activating PP2 A and inhibiting of GSK3B attenuates the development and progression of AD
Paper: Targeting of PP2 A/GSK3β/PTEN Axis in Alzheimer Disease: The Mooting Evidence, Divine, and Devil. Saad Misfer Alqahtani, et al. Cell Mol Neurobiol. 2025 Dec;45(NA). PMC12008108, F7
Automatic matches of the figure's words to Homo sapiens gene names (unchecked): MAPT, PTPA, GSK3A, GSK3B, PTEN, MTOR, NFKB1, PRKAA1, PRKAA2, PRKAB1, PRKAB2, PRKAG1, PRKAG2, PRKAG3

Caption: Role metformin in AD: Metformin by activating PP2 A and inhibiting of GSK3β attenuates the development and progression of AD. Metformin by its anti-inflammatory, antioxidant, and anti-apoptotic effects attenuates neurodegeneration in AD. As well, metformin inhibits neurotoxicity by reducing different signaling pathways such as NF-κB and MC-LR
